Relations of Homo sapiens CDC14A in HumanCyc, through Pathway Commons
Pathway Commons derived these pairs by rule from the database's reactions. Any PMIDs belong to those reactions, and may not test the pair.

CDC14A catalyses a step that precedes the step catalysed by GALNT1 [PMID 7592619, 8690719]; GALNT10; GALNT11; GALNT12; GALNT13; GALNT14; GALNT15; GALNT16; GALNT17; GALNT18; GALNT2; GALNT3; GALNT4; GALNT5; GALNT6; GALNT7; GALNT8; GALNT9; GALNTL6; OGT [PMID 2137449]; SELENOO [PMID 30270044]; TPST1 [PMID 9501187]; TPST2.